Organism: Persephonella marina (strain DSM 14350 / EX-H1)

Sub-pathway: sulfite from sulfate
Step 1 of 3: Sulfate adenylyltransferase, gene sat (PERMA_1983), UniProt C0QSU0, EC 2.7.7.4
  sulfate + ATP + H(+) = adenosine 5'-phosphosulfate + diphosphate [RHEA:18133]
  Evidence for the pathway: by sequence model

Pathway: hydrogen sulfide biosynthesis (sulfur metabolism) in Persephonella marina (strain DSM 14350 / EX-H1).
